NADPH oxidase 4 (gene NOX4, UniProt Q9NPH5, HMDBP08280, locus 11q14.2-q21); also called KOX-1, Kidney oxidase-1, Kidney superoxide-producing NADPH oxidase, Renal NAD(P)H-oxidase

Organism: Homo sapiens
EC: 1.6.3.1
Location: Cell membrane; Endoplasmic reticulum membrane; Multi-pass membrane protein; Multi-pass membrane protein (Probable); Nucleus (Probable); Cell junction; focal adhesion (Probable)
General function: Involved in oxidoreductase activity
Specific function: Constitutive NADPH oxidase which generates superoxide intracellularly upon formation of a complex with CYBA/p22phox. Regulates signaling cascades probably through phosphatases inhibition. May function as an oxygen sensor regulating the KCNK3/TASK-1 potassium channel and HIF1A activity. May regulate insulin signaling cascade. May play a role in apoptosis, bone resorption and lipolysaccharide-mediated activation of NFKB. May produce superoxide in the nucleus and play a role in regulating gene expression upon cell stimulation. Isoform 3 is not functional. Isoform 4 displays an increased activity. Isoform 5 and isoform 6 display reduced activity
Domains: FAD_binding_8 (PF08022), Ferric_reduct (PF01794), NAD_binding_6 (PF08030)

Associated metabolites:
FAD; Heme; NADPH; Hydrogen peroxide (PMID 25062272)

Pathways:
Thyroid hormone synthesis (SMP00716); Tyrosine metabolism (map00350)

Gene Ontology:
Component: integral to membrane; intrinsic to membrane; membrane part; cell part; membrane
Function: electron carrier activity; iron ion binding; ion binding; fad or fadh2 binding; cation binding; binding; catalytic activity; transition metal ion binding; nucleoside binding; purine nucleoside binding; adenyl nucleotide binding; oxidoreductase activity; metal ion binding
Process: oxidation reduction; metabolic process

References:
PMID 14702039, PMID 15489334, PMID 16554811, PMID 15927447, PMID 15356101, PMID 15210697, PMID 11376945, PMID 16179589, PMID 10869423, PMID 11032835, PMID 15721269, PMID 15155719, PMID 14966267, PMID 15572675, PMID 16230378, PMID 16324151, PMID 16019190